One subsystem of Smallbone2013 - Yeast metabolic model with modular rate law, merged with Pritchard 2002 (BioModels BIOMD0000000473), a genome-scale metabolic model of Saccharomyces cerevisiae S288C: 1 reaction.
The model assigns no subsystems; reactions are grouped by the KEGG pathway of their KEGG reaction, so a group may be only a fragment of its pathway.

- ATP + L-glutamate + tRNA(Glu) <=> AMP + diphosphate + Glu-tRNA(Glu) in the cell. glutamyl-tRNA synthetase, no gene assigned.

Subsystem: Porphyrin and chlorophyll metabolism